# pectin degradation locus of Bacteroides thetaiotaomicron (PUL0305)

Experimentally studied polysaccharide utilization locus (dbCAN-PUL).
Substrate: pectin
Direction: degradation
Organism: Bacteroides thetaiotaomicron
Genome: AE015928.1 , 5371714-5408988
Loci: BT_4108-BT_4124; (GH105+ CE8+ CE8+ HTCS+ SGBP- SusD-like- SusC-like- PL1- PL1- HP+ HP+ PL1+ HP+ SusC-ilke+ SusD-like+ GH28+ HTCS-)
Evidence: RT-qPCR, isothermal titration calorimetry, enzyme activity assay, gene deletion mutant and growth assay
PMID: 29255254
CAZyme families: CE12|CE8,CE8,GH105,GH28,PL1_2
Paper: Dietary pectic glycans are degraded by coordinated enzyme pathways in human colonic Bacteroides. 29255254, Nat Microbiol. 2018 Feb;3(2):210-219. doi: 10.1038/s41564-017-0079-1. Epub 2017 Dec 18.

The major nutrients available to human colonic Bacteroides species are glycans, exemplified by pectins, a network of covalently linked plant cell wall polysaccharides containing galacturonic acid (GalA). Metabolism of complex carbohydrates by the Bacteroides genus is orchestrated by polysaccharide utilization loci (PULs). In Bacteroides thetaiotaomicron, a human colonic bacterium, the PULs activated by different pectin domains have been identified; however, the mechanism by which these loci contribute to the degradation of these GalA-containing polysaccharides is poorly understood. Here we show that each PUL orchestrates the metabolism of specific pectin molecules, recruiting enzymes from two previously unknown glycoside hydrolase families. The apparatus that depolymerizes the backbone of rhamnogalacturonan-I is particularly complex. This system contains several glycoside hydrolases that trim the remnants of other pectin domains attached to rhamnogalacturonan-I, and nine enzymes that contribute to the degradation of the backbone that makes up a rhamnose-GalA repeating unit. The catalytic properties of the pectin-degrading enzymes are optimized to protect the glycan cues that activate the specific PULs ensuring a continuous supply of inducing molecules throughout growth. The contribution of Bacteroides spp. to metabolism of the pectic network is illustrated by cross-feeding between organisms.

Genes in order:

BT_4108, 1-1200 (+): CAZyme, GH105
BT_4109, 1210-2178 (+): CAZyme, CE8
BT_4110, 2421-4031 (+): CAZyme, CE12 + CE8
BT_4111, 4097-8632 (+): transcription factor, HTH_AraC,DBD-SUPERFAMILY + 0035607
BT_4112, 9561-11144 (-): putative Fibronectin
BT_4113, 11169-13028 (-): SusD homolog
BT_4114, 13041-16256 (-): transporter, TC 1.B.14.6.1
BT_4115, 16476-17969 (-): CAZyme, PL1_2
BT_4116, 17976-19547 (-): CAZyme, PL1_2
BT_4117, 19831-20625 (+): transporter, TC 9.B.116.3.2
BT_4118, 20629-21441 (+): transcription factor, LytTR
BT_4119, 21892-23571 (+): CAZyme, PL1_2
BT_4120, 23601-25268 (+): Fibronectin, type III
BT_4121, 25295-28723 (+): transporter, TC 1.B.14.6.1
BT_4122, 28738-30813 (+): SusD homolog
BT_4123, 31104-32690 (+): CAZyme, GH28
BT_4124, 32923-37275 (-): transcription factor, HTH_AraC,HTH_AraC,DBD-SUPERFAMILY + 0036286,DBD-SUPERFAMILY + 0035607